Glycerophospholipid metabolism in Polynucleobacter necessarius subsp. necessarius (strain STIR1)

Class: Membrane lipid metabolism

Member: Glycerol-3-phosphate dehydrogenase [NAD(P)+], gene gpsA (Pnec_1649), UniProt B1XS88, EC 1.1.1.94
  dihydroxyacetone phosphate + NADH + H(+) => sn-glycerol 3-phosphate + NAD(+) [RHEA:11092]
  dihydroxyacetone phosphate + NADPH + H(+) => sn-glycerol 3-phosphate + NADP(+) [RHEA:11096]
  Location: Cytoplasm
  Evidence for the pathway: by sequence model
